Inorganic Ion Transport and Metabolism in Escherichia coli O83:H1 str. NRG 857C
Subsystem of iNRG857_1313, a genome-scale metabolic model of Escherichia coli O83:H1 str. NRG 857C. It holds 118 reactions and 75 genes.

1. Silver transport out via proton antiport (AGt3)
   Silver [cytosol] + H+ [extracellular space] => Silver [extracellular space] + H+ [cytosol]
   Genes: NRG857_02570 and NRG857_02575 and NRG857_02580 and NRG857_02585
   MetaNetX MNXR95620

2. Aerobactin Fe-loading reaction (spontaneous) (ARBTNexs)
   Aerobactin minus Fe3 + Iron (Fe3+) => Aerobactin  (extracellular space)
   Genes: none (spontaneous)
   MetaNetX MNXR95928

3. Calcium (Ca+2) transport out via proton antiport (periplasm) (CA2t3pp)
   Calcium [cytosol] + H+ [periplasm] => Calcium [periplasm] + H+ [cytosol]
   Genes: NRG857_06230
   MetaNetX MNXR96437

4. Calcium / sodium antiporter (1:1) (CAt6pp)
   Calcium [cytosol] + Sodium [periplasm] <=> Calcium [periplasm] + Sodium [cytosol]
   Genes: NRG857_15850
   Rhea 29258, 29256; MetaNetX MNXR96460

5. Coprogen(Fe(III)) reductase (CPGNR1)
   2 Coprogen + FADH2 => 2 Coprogen unloaded (no Fe(III)) + FAD + 2 Fe2+ + 2 H+  (cytosol)
   MetaNetX MNXR96868

6. Coprogen unloaded secretion (CPGNUtpp)
   Coprogen unloaded (no Fe(III)) [cytosol] + H+ [periplasm] => Coprogen unloaded (no Fe(III)) [periplasm] + H+ [cytosol]
   MetaNetX MNXR96872

7. Coprogen unloaded secretion (extracellular) (CPGNUtex)
   Coprogen unloaded (no Fe(III)) [periplasm] + H+ [periplasm] => Coprogen unloaded (no Fe(III)) [extracellular space] + H+ [cytosol]
   MetaNetX MNXR96871

8. Coprogen Fe-loading reaction (spontaneaous) (CPGNexs)
   Coprogen unloaded (no Fe(III)) + Iron (Fe3+) => Coprogen  (extracellular space)
   Genes: none (spontaneous)
   MetaNetX MNXR96874

9. Iron (Fe+2) transport out via proton antiport (periplasm) (FE2t3pp)
   Fe2+ [cytosol] + H+ [periplasm] => Fe2+ [periplasm] + H+ [cytosol]
   Genes: fieF [NRG857_19545]
   Rhea 29441, 29439; MetaNetX MNXR99506

10. Ferroxidase (FEROpp), EC 1.16.3.1
   4 Fe2+ + 4 H+ + O2 => 4 Iron (Fe3+) + 2 H2O  (periplasm)
   Genes: NRG857_00640
   Rhea 11437, 11149; KEGG R00078; MetaNetX MNXR99561

11. Iron (III) transport via ABC system (periplasm to cytoplasm) (FE3abcpp), EC 3.6.3.30
   ATP [cytosol] + Iron (Fe3+) [periplasm] + H2O [cytosol] => ADP [cytosol] + Iron (Fe3+) [cytosol] + H+ [cytosol] + Phosphate [cytosol]
   Rhea 12335, 12332; MetaNetX MNXR99525

12. Iron (II) transport via ABC system (periplasm) (FE2abcpp)
   ATP [cytosol] + Fe2+ [periplasm] + H2O [cytosol] => ADP [cytosol] + Fe2+ [cytosol] + H+ [cytosol] + Phosphate [cytosol]
   Genes: feoB [NRG857_16875]
   MetaNetX MNXR99504

13. Iron (II) transport in via proton symport (periplasm) (FE2t2pp)
   Fe2+ [periplasm] + H+ [periplasm] => Fe2+ [cytosol] + H+ [cytosol]
   Genes: NRG857_12020
   Rhea 29579, 29582; MetaNetX MNXR99501

14. Iron (+2) transport in via permease (no H+) (FE2tpp)
   Fe2+ [periplasm] => Fe2+ [cytosol]
   Genes: NRG857_15145
   Rhea 28488, 28487; MetaNetX MNXR99505

15. Coprogen(Fe(III)) reductase (CPGNR2)
   2 Coprogen + Reduced FMN => 2 Coprogen unloaded (no Fe(III)) + 2 Fe2+ + FMN + 2 H+  (cytosol)
   MetaNetX MNXR96869

16. Coprogen(Fe(III)) reductase (CPGNR3)
   2 Coprogen + Reduced riboflavin => 2 Coprogen unloaded (no Fe(III)) + 2 Fe2+ + 2 H+ + Riboflavin  (cytosol)
   MetaNetX MNXR96870

17. Chloride transport out via proton antiport (2:1) (periplasm) (CLt3_2pp)
   2 Chloride [periplasm] + H+ [cytosol] => 2 Chloride [cytosol] + H+ [periplasm]
   Genes: NRG857_00805 or NRG857_07975
   Rhea 29569, 29567; MetaNetX MNXR96796

18. Copper (Cu +1) ABC transporter (periplasm) (CU1abcpp), EC 3.6.3.54
   ATP [cytosol] + Cu+ [cytosol] + H2O [cytosol] => ADP [cytosol] + Cu+ [periplasm] + H+ [cytosol] + Phosphate [cytosol]
   Genes: copA [NRG857_02310]
   Rhea 25795, 25794; MetaNetX MNXR96949

19. Cuprous Oxidase (Cu+1) (CU1Opp), EC 1.16.3
   4 Cu+ + 4 H+ + O2 => 4 Copper + 2 H2O  (periplasm)
   Genes: NRG857_00640
   Rhea 30086, 30085; MetaNetX MNXR96948

20. Copper transport in via permease (no H+) (CU2tpp)
   Copper [periplasm] => Copper [cytosol]
   Genes: NRG857_15145
   Rhea 28705, 28706; MetaNetX MNXR96951

21. Copper (Cu+2) ABC transporter (periplasm) (CU2abcpp), EC 3.6.3.4
   ATP [cytosol] + Copper [cytosol] + H2O [cytosol] => ADP [cytosol] + Copper [periplasm] + H+ [cytosol] + Phosphate [cytosol]
   Genes: zntA [NRG857_17200]
   Rhea 10376, 10377; MetaNetX MNXR96950

22. Cyanide sulfurtransferase (periplasmic) (CYANSTpp), EC 2.8.1.1
   Hydrogen cyanide + Thiosulfate => H+ + Sulfite + Thiocyanate  (periplasm)
   Genes: NRG857_06715
   Rhea 16883, 16884; KEGG R01931; MetaNetX MNXR138187

23. Aerobactin reductase (ARBTNR1)
   2 Aerobactin + FADH2 => 2 Aerobactin minus Fe3 + FAD + 2 Fe2+ + 2 H+  (cytosol)
   MetaNetX MNXR95924

24. Aerobactin secretion (to periplasm) (ARBTNtpp)
   Aerobactin minus Fe3 [cytosol] + H+ [periplasm] => Aerobactin minus Fe3 [periplasm] + H+ [cytosol]
   MetaNetX MNXR95931

25. Aerobactin reductase (ARBTNR2)
   2 Aerobactin + Reduced FMN => 2 Aerobactin minus Fe3 + 2 Fe2+ + FMN + 2 H+  (cytosol)
   MetaNetX MNXR95925

26. Aerobactin reductase (ARBTNR3)
   2 Aerobactin + Reduced riboflavin => 2 Aerobactin minus Fe3 + 2 Fe2+ + 2 H+ + Riboflavin  (cytosol)
   MetaNetX MNXR95926

27. Ferric-dicitrate transport via ABC system (periplasm) (FE3HOXabcpp)
   ATP [cytosol] + Fe(III)hydroxamate [periplasm] + H2O [cytosol] => ADP [cytosol] + Fe(III)hydroxamate [cytosol] + H+ [cytosol] + Phosphate [cytosol]
   Genes: NRG857_00795 and NRG857_00785 and NRG857_00790
   MetaNetX MNXR99519

28. Fe(III)hydroxamate reductase (FE3HOXR3)
   2 Fe(III)hydroxamate + Reduced riboflavin => 2 Fe2+ + 2 Fe(III)hydoxamate, unloaded + 2 H+ + Riboflavin  (cytosol)
   MetaNetX MNXR99516

29. Fe(III)hydroxamate unloaded secretion (FE3HOXUtex)
   Fe(III)hydoxamate, unloaded [cytosol] + H+ [periplasm] => Fe(III)hydoxamate, unloaded [periplasm] + H+ [cytosol]
   MetaNetX MNXR99517

30. Fe(III)hydroxamate unloaded secretion (extracellular) (FE3HOXUtpp)
   Fe(III)hydoxamate, unloaded [periplasm] + H+ [periplasm] => Fe(III)hydoxamate, unloaded [extracellular space] + H+ [cytosol]
   MetaNetX MNXR99518

31. Fe(III) hydroxamate Fe-loading reaction (spontaneaous) (FE3HOXexs)
   Iron (Fe3+) + Fe(III)hydoxamate, unloaded => Fe(III)hydroxamate  (extracellular space)
   Genes: none (spontaneous)
   MetaNetX MNXR99520

32. Fe(III)hydroxamate reductase (FE3HOXR1)
   FADH2 + 2 Fe(III)hydroxamate => FAD + 2 Fe2+ + 2 Fe(III)hydoxamate, unloaded + 2 H+  (cytosol)
   MetaNetX MNXR99514

33. Fe(III)hydroxamate reductase (FE3HOXR2)
   2 Fe(III)hydroxamate + Reduced FMN => 2 Fe2+ + 2 Fe(III)hydoxamate, unloaded + FMN + 2 H+  (cytosol)
   MetaNetX MNXR99515

34. Ferrichrome transport via ABC system (periplasm) (FECRMabcpp), EC 3.6.3.34
   ATP [cytosol] + Ferrichrome [periplasm] + H2O [cytosol] => ADP [cytosol] + Ferrichrome [cytosol] + H+ [cytosol] + Phosphate [cytosol]
   Genes: NRG857_00795 and NRG857_00785 and NRG857_00790
   MetaNetX MNXR99535

35. Ferrichrome reductase (FECRMR1)
   FADH2 + 2 Ferrichrome => FAD + 2 Fe2+ + 2 Ferrichrome minus Fe(III) + 2 H+  (cytosol)
   MetaNetX MNXR99530

36. Ferrichrome (minus Fe) secretion (to periplasm) (FECRMUtpp)
   Ferrichrome minus Fe(III) [cytosol] + H+ [periplasm] => Ferrichrome minus Fe(III) [periplasm] + H+ [cytosol]
   MetaNetX MNXR99534

37. Ferrichrome (minus Fe) secretion (to extracellular) (FECRMUtex)
   Ferrichrome minus Fe(III) [periplasm] + H+ [periplasm] => Ferrichrome minus Fe(III) [extracellular space] + H+ [cytosol]
   MetaNetX MNXR99533

38. Ferrichrome Fe(III)-loading reaction (spontaneous) (FECRMexs)
   Iron (Fe3+) + Ferrichrome minus Fe(III) => Ferrichrome  (extracellular space)
   Genes: none (spontaneous)
   MetaNetX MNXR99536

39. Ferrichrome reductase (FECRMR2)
   2 Ferrichrome + Reduced FMN => 2 Fe2+ + 2 Ferrichrome minus Fe(III) + FMN + 2 H+  (cytosol)
   MetaNetX MNXR99531

40. Ferrichrome reductase (FECRMR3)
   2 Ferrichrome + Reduced riboflavin => 2 Fe2+ + 2 Ferrichrome minus Fe(III) + 2 H+ + Riboflavin  (cytosol)
   MetaNetX MNXR99532

41. Fe-enterobactin transport via ABC system (periplasm) (FEENTERabcpp), EC 3.6.3.34
   ATP [cytosol] + Fe-enterobactin [periplasm] + H2O [cytosol] => ADP [cytosol] + Fe-enterobactin [cytosol] + H+ [cytosol] + Phosphate [cytosol]
   Genes: NRG857_02685 and NRG857_02665 and NRG857_02675 and NRG857_02670
   MetaNetX MNXR99546

42. Enterochelin Esterase (Fe containing) (ENTERES2)
   Fe-enterobactin + 3 H2O => 3 2,3-dihydroxybenzoylserine + Iron (Fe3+) + 3 H+  (cytosol)
   Genes: NRG857_02645
   Rhea 30114, 30111; MetaNetX MNXR97935

43. Fe-enterobactin reduction (Fe(III)-unloading) (FEENTERR1)
   FADH2 + 2 Fe-enterobactin => 2 Enterochelin + FAD + 2 Fe2+ + 2 H+  (cytosol)
   MetaNetX MNXR99543

44. Enterochelin Esterase (ENTERES), EC 3.1.1
   Enterochelin + 3 H2O => 3 2,3-dihydroxybenzoylserine + 3 H+  (cytosol)
   Genes: NRG857_02645
   Rhea 28021, 28019; MetaNetX MNXR97934

45. Enterobactin hydrolase (ENTERH)
   Enterochelin + H2O => 2-3-dihydroxybenzoylserine trimer  (cytosol)
   Genes: NRG857_02645
   MetaNetX MNXR97938

46. Glycosyl transferase (ENTERGLCT1)
   Enterochelin + UDPglucose => Enterobactin monoglycosylated + H+ + UDP  (cytosol)
   Genes: iroB
   MetaNetX MNXR142828

47. Glycosyl transferase (ENTERGLCT2)
   Enterobactin monoglycosylated + UDPglucose => H+ + Salmochelin-S4 + UDP  (cytosol)
   Genes: iroB
   MetaNetX MNXR142829

48. Fe-enterobactin reduction (Fe(III)-unloading) (FEENTERR2)
   2 Fe-enterobactin + Reduced FMN => 2 Enterochelin + 2 Fe2+ + FMN + 2 H+  (cytosol)
   MetaNetX MNXR99544

49. Fe-enterobactin reduction (Fe(III)-unloading) (FEENTERR3)
   2 Fe-enterobactin + Reduced riboflavin => 2 Enterochelin + 2 Fe2+ + 2 H+ + Riboflavin  (cytosol)
   MetaNetX MNXR99545

50. Enterochelin transport (secretion periplasm) (FEENTERtex)
   Enterochelin [periplasm] + H+ [periplasm] => Enterochelin [extracellular space] + H+ [cytosol]
   Genes: tolC [NRG857_15110]
   MetaNetX MNXR99548

51. Enterobactin Fe(III) binding (spontaneous) (FEENTERexs)
   Enterochelin + Iron (Fe3+) => Fe-enterobactin  (extracellular space)
   Genes: none (spontaneous)
   MetaNetX MNXR99547

52. Ferroxamine transport via ABC system (periplasm) (FEOXAMabcpp)
   ATP [cytosol] + Generic ferrioxamine-Fe-III [periplasm] + H2O [cytosol] => ADP [cytosol] + Generic ferrioxamine-Fe-III [cytosol] + H+ [cytosol] + Phosphate [cytosol]
   Genes: NRG857_00795 and NRG857_00785 and NRG857_00790
   MetaNetX MNXR143100

53. Ferroxamine reductase (FEOXAMR1)
   FADH2 + 2 Generic ferrioxamine-Fe-III => FAD + 2 Fe2+ + 2 Ferroxamine minus Fe(3) + 2 H+  (cytosol)
   Genes: NRG857_22080
   MetaNetX MNXR143097

54. Ferroxamine (minus Fe3) secretion (to periplasm) (FEOXAMUtpp)
   Ferroxamine minus Fe(3) [cytosol] + H+ [periplasm] => Ferroxamine minus Fe(3) [periplasm] + H+ [cytosol]
   MetaNetX MNXR99555

55. Ferroxamine (minus Fe3) secretion (to extracellular) (FEOXAMUtex)
   Ferroxamine minus Fe(3) [periplasm] + H+ [periplasm] => Ferroxamine minus Fe(3) [extracellular space] + H+ [cytosol]
   MetaNetX MNXR99554

56. Ferroxamine Fe3-loading reaction (spontaneous) (FEOXAMexs)
   Iron (Fe3+) + Ferroxamine minus Fe(3) => Generic ferrioxamine-Fe-III  (extracellular space)
   Genes: none (spontaneous)
   MetaNetX MNXR143101

57. Ferroxamine reductase (FEOXAMR2)
   2 Generic ferrioxamine-Fe-III + Reduced FMN => 2 Fe2+ + 2 Ferroxamine minus Fe(3) + FMN + 2 H+  (cytosol)
   Genes: NRG857_22080
   MetaNetX MNXR143098

58. Ferroxamine reductase (FEOXAMR3)
   2 Generic ferrioxamine-Fe-III + Reduced riboflavin => 2 Fe2+ + 2 Ferroxamine minus Fe(3) + 2 H+ + Riboflavin  (cytosol)
   Genes: NRG857_22080
   MetaNetX MNXR143099

59. FMNH2-dependent monooxygenase (FDMO), EC 1.14.14.5
   Reduced FMN + Isethionic acid + O2 => FMN + Glycolaldehyde + H2O + H+ + Sulfite  (cytosol)
   Genes: NRG857_04275
   Rhea 29718, 29715; MetaNetX MNXR99485

60. FMNH2-dependent monooxygenase (methanesulfonate) (FDMO2), EC 1.14.14.34, 1.14.14.5
   Reduced FMN + Methanesulfonate + O2 => Formaldehyde + FMN + H2O + H+ + Sulfite  (cytosol)
   Genes: NRG857_04275
   Rhea 29307, 29309; KEGG R10206; MetaNetX MNXR99487

61. FMNH2-dependent monooxygenase (ethanesulfonate) (FDMO3)
   Ethanesulfonate + Reduced FMN + O2 => Acetaldehyde + FMN + H2O + H+ + Sulfite  (cytosol)
   Genes: NRG857_04275
   Rhea 29730, 29727; MetaNetX MNXR99489

62. FMNH2-dependent monooxygenase (butanesulfonate) (FDMO4), EC 1.14.14.5
   Butanesulfonate + Reduced FMN + O2 => Butanal + FMN + H2O + H+ + Sulfite  (cytosol)
   Genes: NRG857_04275
   MetaNetX MNXR99491

63. Hydrogen sulfide oxidation (H2SO)
   Hydrogen sulfide + 2 O2 => 2 H+ + Sulfate  (cytosol)
   MetaNetX MNXR100493

64. FMNH2-dependent monooxygenase (sulfoacetate) (FDMO6)
   Reduced FMN + O2 + Sulfoacetate => FMN + Glyoxylate + H2O + H+ + Sulfite  (cytosol)
   Genes: NRG857_04275
   Rhea 29312, 29311; MetaNetX MNXR99495

65. Mercury (Hg+2) ABC transporter (periplasm) (HG2abcpp)
   ATP [cytosol] + H2O [cytosol] + Mercury charged 2 [cytosol] => ADP [cytosol] + H+ [cytosol] + Mercury charged 2 [periplasm] + Phosphate [cytosol]
   Genes: zntA [NRG857_17200]
   MetaNetX MNXR100623

66. Mercury (Hg+2) transport out via proton antiport (periplasm) (HG2t3pp)
   H+ [periplasm] + Mercury charged 2 [cytosol] => H+ [cytosol] + Mercury charged 2 [periplasm]
   Genes: fieF [NRG857_19545]
   MetaNetX MNXR100624

67. Ferric 2,3-dihydroxybenzoylserine transport via ABC system (periplasm) (FE3DHBZSabcpp)
   ATP [cytosol] + Ferric 2,3-dihydroxybenzoylserine [periplasm] + H2O [cytosol] => ADP [cytosol] + Ferric 2,3-dihydroxybenzoylserine [cytosol] + H+ [cytosol] + Phosphate [cytosol]
   Genes: NRG857_02685 and NRG857_02665 and NRG857_02675 and NRG857_02670
   MetaNetX MNXR99511

68. Release of Fe(III) from ferric 2,3-dihydroxybenzoylserine (FE3DHBZR)
   Ferric 2,3-dihydroxybenzoylserine => 2,3-dihydroxybenzoylserine + Iron (Fe3+)  (cytosol)
   MetaNetX MNXR99510

69. Magnesium (Mg+2) transport in/out via proton antiport (periplasm) (MG2t3_2pp)
   2 H+ [cytosol] + Magnesium [periplasm] <=> 2 H+ [periplasm] + Magnesium [cytosol]
   MetaNetX MNXR101508

70. Magnesium (+2) transport in via diffusion (MG2tpp)
   Magnesium [periplasm] => Magnesium [cytosol]
   Genes: NRG857_18940
   Rhea 29827, 29828; MetaNetX MNXR101507

71. Magnesium (Mg+2) ABC transporter (ubtake, periplasm) (MG2uabcpp), EC 3.6.3.2
   ATP [cytosol] + H2O [cytosol] + Magnesium [periplasm] => ADP [cytosol] + H+ [cytosol] + Magnesium [cytosol] + Phosphate [cytosol]
   Genes: NRG857_21580
   Rhea 10261, 10262; MetaNetX MNXR101505

72. Molybdate transport via ABC system (periplasm) (MOBDabcpp), EC 3.6.3.29
   ATP [cytosol] + H2O [cytosol] + Molybdate [periplasm] => ADP [cytosol] + H+ [cytosol] + Molybdate [cytosol] + Phosphate [cytosol]
   Genes: (modA [NRG857_03380] and modB [NRG857_03385] and modC [NRG857_03390]) or (NRG857_12140 and NRG857_12150 and cysW [NRG857_12145] and NRG857_19555) or (NRG857_12140 and NRG857_12155 and NRG857_12150 and cysW [NRG857_12145])
   Rhea 22020, 22023; MetaNetX MNXR101689

73. Sodium proton antiporter (H:NA is 1.5) (periplasm) (NAt3_1p5pp)
   3 H+ [periplasm] + 2 Sodium [cytosol] => 3 H+ [cytosol] + 2 Sodium [periplasm]
   Genes: nhaB [NRG857_06055]
   Rhea 29249, 29250; MetaNetX MNXR101914

74. Sodium proton antiporter (H:NA is 2) (periplasm) (NAt3_2pp)
   2 H+ [periplasm] + Sodium [cytosol] => 2 H+ [cytosol] + Sodium [periplasm]
   Genes: nhaA [NRG857_00105]
   Rhea 29252, 29251; MetaNetX MNXR101915

75. Nitrious oxide transport (diffusion) (N2Otpp)
   Nitrous oxide [periplasm] <=> Nitrous oxide [cytosol]
   Genes: none (spontaneous)
   MetaNetX MNXR101797

76. Sodium transport out via proton antiport (cytoplasm to periplasm) (NAt3pp)
   H+ [periplasm] + Sodium [cytosol] => H+ [cytosol] + Sodium [periplasm]
   Genes: NRG857_03790 or NRG857_06230
   Rhea 29422, 29420; MetaNetX MNXR101803

77. Ammonia reversible transport (periplasm) (NH4tpp)
   Ammonium [periplasm] <=> Ammonium [cytosol]
   Genes: NRG857_02135 (can also be spontaneous)
   Rhea 28749, 28748; MetaNetX MNXR101950

78. NO transport (diffusion) (NOtpp)
   Nitric oxide [periplasm] <=> Nitric oxide [cytosol]
   Genes: none (spontaneous)
   MetaNetX MNXR101998

79. O2 transport via diffusion (periplasm) (O2tpp)
   O2 [periplasm] <=> O2 [cytosol]
   Genes: none (spontaneous)
   MetaNetX MNXR102090

80. Phosphate reversible transport via symport (periplasm) (PIt2rpp)
   H+ [periplasm] + Phosphate [periplasm] <=> H+ [cytosol] + Phosphate [cytosol]
   Genes: NRG857_14825
   Rhea 29939, 29941; MetaNetX MNXR102872

81. Phosphate transport via ABC system (uptake, periplasm) (PIuabcpp), EC 3.6.3.27
   ATP [cytosol] + H2O [cytosol] + Phosphate [periplasm] => ADP [cytosol] + H+ [cytosol] + 2 Phosphate [cytosol]
   Genes: pstA [NRG857_18555] and pstB [NRG857_18550] and pstC [NRG857_18560] and NRG857_18565
   Rhea 24441, 24442; MetaNetX MNXR102870

82. Selenate transport via proton symport (periplasm) (SELtpp)
   2 H+ [periplasm] + Selenate [periplasm] => 2 H+ [cytosol] + Selenate [cytosol]
   Genes: NRG857_12140 and NRG857_12155 and NRG857_12150 and cysW [NRG857_12145]
   MetaNetX MNXR104328

83. Selenate reductase (SELR)
   Menaquinol 8 + Selenate => H2O + Menaquinone 8 + Selenite  (cytosol)
   Genes: NRG857_07945 and NRG857_07950 and NRG857_07960 and NRG857_07965
   Rhea 34939, 34940; MetaNetX MNXR104323

84. Selenate glutathione reductase (SELGTHR)
   4 Reduced glutathione + 2 H+ + Selenite => Selenodiglutathione + Oxidized glutathione + 3 H2O  (cytosol)
   Rhea 34906, 34903; KEGG R09367; MetaNetX MNXR104318

85. Selenate glutathione reductase II (SELGTHR2)
   Selenodiglutathione + H+ + NADPH => Glutathiolselenolate + Reduced glutathione + NADP+  (cytosol)
   MetaNetX MNXR104319

86. Selenate glutathione reductase III (SELGTHR3)
   Glutathiolselenolate + NADPH => Reduced glutathione + NADP+ + Selenide  (cytosol)
   MetaNetX MNXR104320

87. Arsenate reductase (ASR), EC 1.20.4.1
   Arsenate + 2 Reduced glutathione => Arsenite + Oxidized glutathione + H2O  (cytosol)
   Genes: NRG857_17370 and NRG857_05130
   MetaNetX MNXR96113

88. Selenite transport via proton symport (periplasm) (SLNTtpp)
   H+ [periplasm] + Selenite [periplasm] => H+ [cytosol] + Selenite [cytosol]
   Genes: NRG857_12140 and NRG857_12155 and NRG857_12150 and cysW [NRG857_12145]
   MetaNetX MNXR104445

89. SO2 transport via diffusion (periplasm) (SO2tpp)
   Sulfur dioxide [periplasm] <=> Sulfur dioxide [cytosol]
   Genes: none (spontaneous)
   MetaNetX MNXR104456

90. Sulfate transport in via proton symport (periplasm to cytoplasm) (SO4t2pp)
   H+ [periplasm] + Sulfate [periplasm] => H+ [cytosol] + Sulfate [cytosol]
   Genes: NRG857_06175
   Rhea 28575, 28574; MetaNetX MNXR104466

91. Sulfate transport via ABC system (periplasm) (SULabcpp), EC 3.6.3.25
   ATP [cytosol] + H2O [cytosol] + Sulfate [periplasm] => ADP [cytosol] + H+ [cytosol] + Phosphate [cytosol] + Sulfate [cytosol]
   Genes: (NRG857_12140 and NRG857_12155 and NRG857_12150 and cysW [NRG857_12145]) or (modA [NRG857_03380] and modB [NRG857_03385] and modC [NRG857_03390]) or (NRG857_12140 and NRG857_12150 and cysW [NRG857_12145] and NRG857_19555)
   Rhea 10192, 10193; MetaNetX MNXR104655

92. Tungstate transport via ABC system (periplasm) (TUNGSabcpp), EC 3.6.3.55
   ATP [cytosol] + H2O [cytosol] + Tungstate [periplasm] => ADP [cytosol] + H+ [cytosol] + Phosphate [cytosol] + Tungstate [cytosol]
   Genes: modA [NRG857_03380] and modB [NRG857_03385] and modC [NRG857_03390]
   Rhea 35030, 35028; MetaNetX MNXR104978

93. Thiosulfate transport via ABC system (periplasm) (TSULabcpp), EC 3.6.3.25
   ATP [cytosol] + H2O [cytosol] + Thiosulfate [periplasm] => ADP [cytosol] + H+ [cytosol] + Phosphate [cytosol] + Thiosulfate [cytosol]
   Genes: (NRG857_12140 and NRG857_12155 and NRG857_12150 and cysW [NRG857_12145]) or (NRG857_12140 and NRG857_12150 and cysW [NRG857_12145] and NRG857_19555)
   Rhea 29872, 29873; MetaNetX MNXR104964

94. Salmochelin s2 Fe III transport via ABC system periplasm (SALCHS2FEabcpp)
   ATP [cytosol] + H2O [cytosol] + Salmochelin-S2-Fe-III [periplasm] => ADP [cytosol] + H+ [cytosol] + Phosphate [cytosol] + Salmochelin-S2-Fe-III [cytosol]
   Genes: NRG857_02685 and NRG857_02665 and NRG857_02675 and NRG857_02670
   MetaNetX MNXR104247

95. Salmochelin S4 Fe III binding spontaneous (SALCHS4FEexs)
   Iron (Fe3+) + Salmochelin-S4 => Salmochelin-S4-Fe-III  (extracellular space)
   Genes: none (spontaneous)
   MetaNetX MNXR104257

96. Salmochelin S4 Fe III transport via ABC system periplasm (SALCHS4FEabcpp)
   ATP [cytosol] + H2O [cytosol] + Salmochelin-S4-Fe-III [periplasm] => ADP [cytosol] + H+ [cytosol] + Phosphate [cytosol] + Salmochelin-S4-Fe-III [cytosol]
   Genes: NRG857_02685 and NRG857_02665 and NRG857_02675 and NRG857_02670
   MetaNetX MNXR104256

97. Salmochelin s2 Fe III sequestration (SALCHS2FEexs)
   Iron (Fe3+) + Salmochelin-S2 => Salmochelin-S2-Fe-III  (extracellular space)
   Genes: none (spontaneous)
   MetaNetX MNXR104248

98. Cadmium (Cd+2) ABC transporter (periplasm) (CD2abcpp), EC 3.6.3.46, 3.6.3.3
   ATP [cytosol] + Cadmium [cytosol] + H2O [cytosol] => ADP [cytosol] + Cadmium [periplasm] + H+ [cytosol] + Phosphate [cytosol]
   Genes: zntA [NRG857_17200]
   Rhea 12134, 12135; MetaNetX MNXR96495

99. Cadmium (+2) transport in via permease (no H+) (CD2tpp)
   Cadmium [periplasm] => Cadmium [cytosol]
   Genes: NRG857_15145
   Rhea 28709, 28708; MetaNetX MNXR96499

100. Cadmium (Cd+2) transport out via proton antiport (periplasm) (CD2t3pp)
   Cadmium [cytosol] + H+ [periplasm] => Cadmium [periplasm] + H+ [cytosol]
   Genes: fieF [NRG857_19545] or NRG857_03325
   Rhea 28740, 28741; MetaNetX MNXR96497

101. Cobalt transport in via permease (no H+) (COBALT2tpp)
   Co2+ [periplasm] => Co2+ [cytosol]
   Genes: NRG857_15145 or NRG857_18940
   Rhea 28579, 28580; MetaNetX MNXR96821

102. Cobalt (Co+2) ABC transporter (periplasm) (COBALT2abcpp)
   ATP [cytosol] + Co2+ [cytosol] + H2O [cytosol] => ADP [cytosol] + Co2+ [periplasm] + H+ [cytosol] + Phosphate [cytosol]
   Genes: zntA [NRG857_17200]
   Rhea 32782, 32779; MetaNetX MNXR96819

103. Cobalt (Co+2) transport out via proton antiport (periplasm) (COBALT2t3pp)
   Co2+ [cytosol] + H+ [periplasm] => Co2+ [periplasm] + H+ [cytosol]
   Genes: NRG857_03325 or fieF [NRG857_19545]
   MetaNetX MNXR96820

104. Potassium ABC transporter (periplasm) (Kabcpp), EC 3.6.3.10, 3.6.3.12
   ATP [cytosol] + H2O [cytosol] + Potassium [periplasm] => ADP [cytosol] + H+ [cytosol] + Potassium [cytosol] + Phosphate [cytosol]
   Genes: NRG857_03145 and NRG857_03140 and NRG857_03135
   Rhea 16777, 16778; MetaNetX MNXR100657

105. Potassium transport out via proton antiport (periplasm) (Kt3pp)
   H+ [periplasm] + Potassium [cytosol] => H+ [cytosol] + Potassium [periplasm]
   Genes: NRG857_06230 or NRG857_03790 or NRG857_16610 or NRG857_00245
   Rhea 29470, 29467; MetaNetX MNXR100939

106. Potassium transport in via proton symport (periplasm) (Kt2pp)
   H+ [periplasm] + Potassium [periplasm] => H+ [cytosol] + Potassium [cytosol]
   Genes: (NRG857_06660 and trkA [NRG857_16295] and NRG857_19215) or NRG857_06420 or trkD [NRG857_18660]
   Rhea 28490, 28493; MetaNetX MNXR100951

107. Manganese (Mn+2) transport out via proton antiport (periplasm) (MN2t3pp)
   H+ [periplasm] + Manganese [cytosol] => H+ [cytosol] + Manganese [periplasm]
   Genes: fieF [NRG857_19545] or NRG857_03325
   MetaNetX MNXR101669

108. Manganese transport in via permease (no H+) (MN2tpp)
   Manganese [periplasm] => Manganese [cytosol]
   Genes: NRG857_15145
   Rhea 28702, 28699; MetaNetX MNXR101670

109. Nitrate transport in via nitrite antiport (periplasm) (NO3t7pp)
   Nitrite [cytosol] + Nitrate [periplasm] => Nitrite [periplasm] + Nitrate [cytosol]
   Genes: NRG857_06265
   Rhea 28746, 28743; MetaNetX MNXR101995

110. Nitrite transport in via proton symport, reversible (periplasm) (NO2t2rpp)
   H+ [periplasm] + Nitrite [periplasm] <=> H+ [cytosol] + Nitrite [cytosol]
   Genes: NRG857_16695 or NRG857_06265
   MetaNetX MNXR101984

111. Nickle (Ni+2) ABC transporter (periplasm) (NI2abcpp), EC 3.6.3.24
   ATP [cytosol] + H2O [cytosol] + Nickel [cytosol] => ADP [cytosol] + H+ [cytosol] + Nickel [periplasm] + Phosphate [cytosol]
   Genes: zntA [NRG857_17200]
   Rhea 15560, 15559; MetaNetX MNXR101955

112. Nickel (+2) transport in via permease (no H+) (NI2tpp)
   Nickel [periplasm] => Nickel [cytosol]
   Genes: NRG857_18940
   Rhea 29833, 29831; MetaNetX MNXR101958

113. Nickle (Ni+2) transport out via proton antiport (periplasm) (NI2t3pp)
   H+ [periplasm] + Nickel [cytosol] => H+ [cytosol] + Nickel [periplasm]
   Genes: fieF [NRG857_19545] or NRG857_03325
   MetaNetX MNXR101956

114. Nickel transport via ABC system (uptake, periplasm) (NI2uabcpp), EC 3.6.3.24
   ATP [cytosol] + H2O [cytosol] + Nickel [periplasm] => ADP [cytosol] + H+ [cytosol] + Nickel [cytosol] + Phosphate [cytosol]
   Genes: (NRG857_17235 and NRG857_17240 and nikC [NRG857_17245] and nikD [NRG857_17250] and nikE [NRG857_17255]) or NRG857_21580
   Rhea 15557, 15558; MetaNetX MNXR101959

115. Zinc (Zn+2) ABC transporter, efflux (periplasm) (ZN2abcpp), EC 3.6.3.5
   ATP [cytosol] + H2O [cytosol] + Zinc [cytosol] => ADP [cytosol] + H+ [cytosol] + Phosphate [cytosol] + Zinc [periplasm]
   Genes: zntA [NRG857_17200]
   Rhea 20622, 20624; MetaNetX MNXR105277

116. Zinc transport in via permease (no H+) (ZN2tpp)
   Zinc [periplasm] => Zinc [cytosol]
   Genes: NRG857_15145
   Rhea 29353, 29351; MetaNetX MNXR105280

117. Zinc (Zn+2) transport out via proton antiport (periplasm) (ZN2t3pp)
   H+ [periplasm] + Zinc [cytosol] => H+ [cytosol] + Zinc [periplasm]
   Genes: fieF [NRG857_19545] or NRG857_03325
   Rhea 28842, 28840; MetaNetX MNXR105278

118. Zinc (Zn+2) transport via ABC system (periplasm) (ZNabcpp), EC 3.6.3.5
   ATP [cytosol] + H2O [cytosol] + Zinc [periplasm] => ADP [cytosol] + H+ [cytosol] + Phosphate [cytosol] + Zinc [cytosol]
   Genes: znuA [NRG857_09310] and znuB [NRG857_09320] and znuC [NRG857_09315]
   Rhea 29796, 29798; MetaNetX MNXR105281